Pathway: CMP-3-deoxy-D-manno-octulosonate biosynthesis
Organism: Chlorobium luteolum (strain DSM 273 / BCRC 81028 / 2530) (Pelodictyon luteolum)

Class: Nucleotide-sugar biosynthesis

Sub-pathway: CMP-3-deoxy-D-manno-octulosonate from 3-deoxy-D-manno-octulosonate and CTP
Step 1 of 1: 3-deoxy-manno-octulosonate cytidylyltransferase, gene kdsB (Plut_0339), UniProt Q3B604, EC 2.7.7.38
  3-deoxy-alpha-D-manno-oct-2-ulosonate + CTP = CMP-3-deoxy-beta-D-manno-octulosonate + diphosphate [RHEA:23448]
  Location: Cytoplasm
  Function: Activates KDO (a required 8-carbon sugar) for incorporation into bacterial lipopolysaccharide in Gram-negative bacteria.
  Evidence for the pathway: by sequence model
